Mianserin (INN)
KEGG drug D08216
Also called: Tolvon (TN)

[Properties]
Formula: C18H20N2
Exact mass: 264.1626
Mol weight: 264.3648

[Efficacy]
Antidepressant

[Targets]
ADRA2
HTR2A
HTR2C
HTR3
HRH1

[Pathways of the targets]
Neuroactive ligand-receptor interaction (hsa04080)
Serotonergic synapse (hsa04726)

[Metabolism]
Enzyme: CYP3A4, CYP1A2, CYP2D6

[Interactions]
Drug interaction

[Class]
Cardiovascular agent
DG01466  Adrenergic receptor antagonist
DG01465  alpha-Adrenergic receptor antagonist
DG01460  alpha2-Adrenergic receptor antagonist
Neuropsychiatric agent
DG01729  Tetracyclic antidepressant
DG03077  Noradrenergic and specific serotonergic antidepressant (NaSSA)
Metabolizing enzyme substrate
DG01892  CYP1A2 substrate
DG01644  CYP2D6 substrate
DG01633  CYP3A/CYP3A4 substrate
DG02913  CYP3A4 substrate

[Classification]
Anatomical Therapeutic Chemical (ATC) classification > N NERVOUS SYSTEM > N06 PSYCHOANALEPTICS > N06A ANTIDEPRESSANTS > N06AX Other antidepressants > N06AX03 Mianserin
Drug groups > Cardiovascular agent > DG01466  Adrenergic receptor antagonist > DG01465  alpha-Adrenergic receptor antagonist > DG01460  alpha2-Adrenergic receptor antagonist > DG00951  Mianserin
Drug groups > Neuropsychiatric agent > DG01729  Tetracyclic antidepressant > DG00951  Mianserin
Drug groups > Neuropsychiatric agent > DG03077  Noradrenergic and specific serotonergic antidepressant (NaSSA)
Drug groups > Metabolizing enzyme substrate > DG01892  CYP1A2 substrate > DG00951  Mianserin
Drug groups > Metabolizing enzyme substrate > DG01644  CYP2D6 substrate > DG00951  Mianserin
Drug groups > Metabolizing enzyme substrate > DG01633  CYP3A/CYP3A4 substrate > DG02913  CYP3A4 substrate > DG00951  Mianserin
Target-based classification of drugs > G Protein-coupled receptors > Rhodopsin family > Adrenaline > ADRA2
Target-based classification of drugs > G Protein-coupled receptors > Rhodopsin family > Histamine > HRH1
Target-based classification of drugs > G Protein-coupled receptors > Rhodopsin family > Serotonin > HTR2A
Target-based classification of drugs > G Protein-coupled receptors > Rhodopsin family > Serotonin > HTR2C
Target-based classification of drugs > Ion channels > Ligand-gated ion channels > Serotonin > HTR3
Drug metabolizing enzymes and transporters [br08309.html] > Drug metabolizing enzymes

[Comment]
tetracyclic antidepressants
ATC code: N06AX03
Chemical structure group: DG00951
Product (DG00951): D01358<JP>

[Cross-references]
CAS: 24219-97-4
PubChem: 96024904
LigandBox: D08216
NIKKAJI: J16.389I
